MNXR169443: reaction in the MetaNetX namespace

Reaction: hexadecanoate (MNXM108) + ethanol (MNXM1108092) + H(+) (MNXM1) = ethyl hexadecanoate (MNXM155886) + H2O (WATER)
Mass and charge balanced.
Compounds:
- hexadecanoate (MNXM108; chebi:7896), C16H31O2, charge -1, SMILES CCCCCCCCCCCCCCCC(=O)[O-]
- ethanol (MNXM1108092; chebi:16236), C2H6O, charge 0, SMILES CCO
- H(+) (MNXM1; mnx:PROTON), H, charge 1, SMILES [H+]
- ethyl hexadecanoate (MNXM155886; chebi:84932), C18H36O2, charge 0, SMILES CCCCCCCCCCCCCCCC(=O)OCC
- H2O (WATER; mnx:WATER), H2O, charge 0, SMILES [H]O[H]

The same reaction in each source database:
- Rhea 50132: ethyl hexadecanoate + H2O = ethanol + hexadecanoate + H(+)
